MNXR196749: reaction in the MetaNetX namespace

Reaction: 2-(3,4-dihydroxyphenyl)-2,5,7-trihydroxy-2,3-dihydro-4H-chromen-4-one (MNXM114443) = 1-(3,4-dihydroxyphenyl)-3-(2,4,6-trihydroxyphenyl)propane-1,3-dione (MNXM1364777) + H(+) (MNXM1)
Mass and charge balanced.
Compounds:
- 2-(3,4-dihydroxyphenyl)-2,5,7-trihydroxy-2,3-dihydro-4H-chromen-4-one (MNXM114443; chebi:142228), C15H12O7, charge 0, SMILES O=C1CC(O)(C2=CC(O)=C(O)C=C2)OC2=C1C(O)=CC(O)=C2
- 1-(3,4-dihydroxyphenyl)-3-(2,4,6-trihydroxyphenyl)propane-1,3-dione (MNXM1364777; metacycM:CPD-15077), C15H11O7, charge -1, SMILES O=C(CC(=O)C1=C(O)C=C([O-])C=C1O)C1=CC=C(O)C(O)=C1
- H(+) (MNXM1; mnx:PROTON), H, charge 1, SMILES [H+]

The same reaction in each source database:
- MetaCyc RXN-14078: 2-hydroxyeriodictyol <=> 1-(3,4-dihydroxyphenyl)-3-(2,4,6-trihydroxyphenyl)propane-1,3-dione + H+
